EC 1.11.1.19: dye decolorizing peroxidase (BRENDA) (part 1 of 7)
Synonyms: AnaPX, dye-decolorizing peroxidase, DyP, DyP I, DyP II, DyP-I, DyP-type peroxidase, DyP1, DyP2, DyP3, EfeB, LiP BA45, LiP-SN, manganese-independent peroxidase I, manganese-independent peroxidase II, TT1485, tyrA, YcdB, YfeX, YwbN
MetaCyc pathways: carotenoid cleavage; manganese oxidation I; manganese oxidation II

Ogola, H.J.; Kamiike, T.; Hashimoto, N.; Ashida, H.; Ishikawa, T.; Shibata, H.; Sawa, Y. Molecular characterization of a novel DyP-type peroxidase from the cyanobacterium Anabaena sp. PCC 7120 (2009), Appl. Environ. Microbiol., 75, 7509-7518.
Organisms: Anabaena sp.
Protein: Q8YWM0 (strain PCC7120 (ATCC 27893))
Substrates and products: 2,2'-azino-bis(3-ethylbenzthiazoline)-6-sulfonic acid + H2O2 + H+ -> ? (89% activity compared to guaiacol); 2,6-dimethoxyphenol + H2O2 + H+ -> ? (31% activity compared to guaiacol); 4-aminoantipyrine + H2O2 + H+ -> ? (643% activity compared to guaiacol); Acid Blue 45 + H2O2 + H+ -> oxidized Acid Blue 45 + H2O (98% decolorization rate compared to Reactive Blue 5); Acid Red 151 + H2O2 + H+ -> oxidized Acid Red 151 + H2O (12% decolorization rate compared to Reactive Blue 5); Congo Red + H2O2 + H+ -> oxidized Congo Red + H2O (12% decolorization rate compared to Reactive Blue 5); D-isoascorbate + H2O2 + H+ -> ? (134% activity compared to guaiacol); Direct Sky Blue 6B + H2O2 + H+ -> oxidized Direct Sky Blue 6B + H2O (50% decolorization rate compared to Reactive Blue 5); guaiacol + H2O2 + H+ -> ? (100% activity); L-ascorbate + H2O2 + H+ -> ? (126% activity compared to guaiacol); the decolorization activity of AnaPX toward azo dyes is relatively low. No decolorization of Toluidine Blue O, Reactive Red 33, and Reactive Yellow 2 is observed; Procion Blue H-ERD + H2O2 + H+ -> oxidized Procion Blue H-ERD + H2O (90% decolorization rate compared to Reactive Blue 5); Procion Blue H-EXL + H2O2 + H+ -> oxidized Procion Blue H-EXL + H2O (72% decolorization rate compared to Reactive Blue 5); pyrogallol + H2O2 + H+ -> ? (93% activity compared to guaiacol); Reactive Black 5 + H2O2 + H+ -> oxidized Reactive Black 5 + H2O (8% decolorization rate compared to Reactive Blue 5); Reactive Blue 114 + H2O2 + H+ -> oxidized Reactive Blue 114 + H2O (187% decolorization rate compared to Reactive Blue 5); Reactive Blue 19 + H2O2 + H+ -> oxidized Reactive Blue 19 + H2O (153% decolorization rate compared to Reactive Blue 5); Reactive Blue 4 + H2O2 + H+ -> oxidized Reactive Blue 4 + H2O (64% decolorization rate compared to Reactive Blue 5); Reactive Blue 5 + H2O2 + H+ -> oxidized Reactive Blue 5 + H2O (123% activity compared to guaiacol, the apparent optimum concentration of H2O2 required for the decolorization of Reactive Blue 5 by AnaPX is 0.4 mM); Reactive Green 19 + H2O2 + H+ -> oxidized Reactive Green 19 + H2O (35% decolorization rate compared to Reactive Blue 5); Reactive Orange 14 + H2O2 + H+ -> oxidized Reactive Orange 14 + H2O (10% decolorization rate compared to Reactive Blue 5); Reactive Red 120 + H2O2 + H+ -> oxidized Reactive Red 120 + H2O (5% decolorization rate compared to Reactive Blue 5); Reactive Yellow 86 + H2O2 + H+ -> oxidized Reactive Yellow 86 + H2O (3% decolorization rate compared to Reactive Blue 5); syringaldehyde + H2O2 + H+ -> oxidized syringaldehyde + H2O (23% activity compared to guaiacol)
Cofactors: heme (iron protoporphyrin-containing heme peroxidase, the heme content is estimated to be 0.91 mol per mole of protein)
Activators (+): syringaldehyde (the presence of syringaldehyde drastically enhances the rate of decolorization of Reactive Black 5, Reactive Orange 14, Reactive Red 120, Reactive Green 19, and Acid Red with 50fold, 9fold, 15fold, 2fold, and 7fold improvements, respectively)
Inhibitors (-): diethyl dicarbonate (less than 50% inhibition at 50 mM); Fe2+ (AnaPX is highly sensitive to Fe2+ (98.8% inhibition at 5 mM)); KCN (AnaPX shows very low sensitivity to KCN which causes only 9% and 14% inhibition of the activity at 1 and 10 mM, respectively); Mn2+ (57.1% inhibition at 5 mM); the enzyme is not sensitive to the prototypical catalase inhibitor 3-amino-1,2,4,-triazole in the presence of ascorbic acid (1.0 mM), metal chelating and sulfhydryl reagents do not significantly affect activity; NaN3 (AnaPX is highly sensitive to NaN3 (82% inhibition at 10 mM)); phenylhydrazine (AnaPX is highly sensitive to the suicide substrate phenylhydrazine (complete inhibition at 1 mM))
KM: 0.0036 mM for Reactive Blue 5 (in 50 mM citrate buffer (pH 4.0-4.4), at 37°C); 0.0058 mM for H2O2 (in 50 mM citrate buffer (pH 4.0-4.4), at 37°C)
kcat: 384 s-1 for H2O2 (in 50 mM citrate buffer (pH 4.0-4.4), at 37°C); 384 s-1 for Reactive Blue 5 (in 50 mM citrate buffer (pH 4.0-4.4), at 37°C)
kcat/KM: 66000 mM-1 s-1 for H2O2 (in 50 mM citrate buffer (pH 4.0-4.4), at 37°C); 120000 mM-1 s-1 for Reactive Blue 5 (in 50 mM citrate buffer (pH 4.0-4.4), at 37°C)
Specific activity: 5.6 µmol/min/mg (recombinant enzyme from crude extract, using Reactive Blue 5 as substrate, pH 4.0-4.4, at 37°C); 54 µmol/min/mg (recombinant enzyme, in 50 mM citrate buffer (pH 4.0-4.4), at 37°C, using syringaldehyde as substrate); 71 µmol/min/mg (recombinant enzyme, in 50 mM citrate buffer (pH 4.0-4.4), at 37°C, using 2,6-dimethoxyphenol as substrate); 204 µmol/min/mg (recombinant enzyme, in 50 mM citrate buffer (pH 4.0-4.4), at 37°C, using 2,2'-azino-bis(3-ethylbenzthiazoline)-6-sulfonic acid as substrate); 216 µmol/min/mg (recombinant enzyme, in 50 mM citrate buffer (pH 4.0-4.4), at 37°C, using pyrogallol as substrate); 230 µmol/min/mg (recombinant enzyme, in 50 mM citrate buffer (pH 4.0-4.4), at 37°C, using guaiacol as substrate); 283 µmol/min/mg (recombinant enzyme after 50.5fold purification, using Reactive Blue 5 as substrate, pH 4.0-4.4, at 37°C); 290 µmol/min/mg (recombinant enzyme, in 50 mM citrate buffer (pH 4.0-4.4), at 37°C, using L-ascorbate as substrate); 308 µmol/min/mg (recombinant enzyme, in 50 mM citrate buffer (pH 4.0-4.4), at 37°C, using D-isoascorbate as substrate); 308 µmol/min/mg (recombinant enzyme, in 50 mM citrate buffer (pH 4.0-4.4), at 37°C, using NADPH as substrate); 374 µmol/min/mg (recombinant enzyme, in 50 mM citrate buffer (pH 4.0-4.4), at 37°C, using NADH as substrate); 1478 µmol/min/mg (recombinant enzyme, in 50 mM citrate buffer (pH 4.0-4.4), at 37°C, using 4-aminoantipyrine as substrate)
Subunits: homotetramer (4 * 53280, native enzyme, MALDI-TOF spectrometry); homotetramer (4 * 53368, deduced from amino acid sequence); homotetramer (4 * 54000, native enzyme, SDS-PAGE)
Molecular weight: 53280 Da (4 * 53280, native enzyme, MALDI-TOF spectrometry); 53368 Da (4 * 53368, deduced from amino acid sequence); 54000 Da (4 * 54000, native enzyme, SDS-PAGE); 209000 Da (native enzyme, gel filtration)
pH optimum: 4-4.4
Temperature optimum: 35 °C
pI: 3.7 (isoelectric focusing)
pH stability: 3.5-9.5 (when maintained at 40°C for 20 min, the enzyme is stable at pH values between 3.5 and 9.5. The enzyme shows 20% relative activity at pH 3.0 and 10.0, 40% relative activity at pH 4.0, about 65% relative activity at pH 4.5 and 9.0, about 80% relative activity at pH 5.0, more than 90% relative activity at pH 6.0-8.0)
Thermal stability: 30-60 °C (the enzyme is considerably stable at 30°C and 40°C where it retains more than 90% of its activity, while the enzyme loses more than 90% of its activity after incubation at 50°C and 60°C for 3 h)
Storage: 4°C, 50 mM potassium phosphate buffer (pH 7.0), 40 days, 10% loss of activity
Oxidation stability: the enzyme retains more than 50% of its activity at 2.5 mM H2O2
Cloning: expressed in Escherichia coli BL21(DE3) cells
Purification: Toyopearl DEAE-650M column chromatography, Toyopearl butyl-650M column chromatography, and hydroxylapatite column chromatography
Application: AnaPX is a useful alternative of horseradish peroxidase or fungal DyPs
Names used: AnaPX

Sato, T.; Hara, S.; Matsui, T.; Sazaki, G.; Saijo, S.; Ganbe, T.; Tanaka, N.; Sugano, Y.; Shoda, M. A unique dye-decolorizing peroxidase, DyP, from Thanatephorus cucumeris Dec 1: heterologous expression, crystallization and preliminary x-ray analysis (2004), Acta Crystallogr. Sect. D, D60, 149-152.
Organisms: Thanatephorus cucumeris
Protein: strain Dec 1
Substrates and products: DyP shows both dye-decolorizing and lignin-degrading activities when H2O2 is added
Cofactors: heme
Post-translational modification: glycoprotein
Subunits: monomer (1 * 47000, gel filtration and dynamic light scattering)
Molecular weight: 47000 Da (1 * 47000, gel filtration and dynamic light scattering)
pH optimum: 3.2
pI: 4.2 (isoelectric focusing)
Crystal structure: deglycosylated DyP is crystallized by the batch method, using 0.92 M NaCl and 0.89 M ammonium sulfate as precipitant
Cloning: expressed in Aspergillus oryzae
Names used: dye-decolorizing peroxidase; DyP

Saijo, S.; Sato, T.; Tanaka, N.; Ichiyanagi, A.; Sugano, Y.; Shoda, M. Precipitation diagram and optimization of crystallization conditions at low ionic strength for deglycosylated dye-decolorizing peroxidase from a basidiomycete (2005), Acta Crystallogr. Sect. F, 61, 729-732.
Organisms: Thanatephorus cucumeris
Protein: strain Dec 1
Substrates and products: DyP shows both dye-decolorizing and lignin-degrading activities when H2O2 is added
Post-translational modification: glycoprotein
Subunits: monomer (1 * 48000, the protein exists as a monomer in solution, gel filtration and dynamic light scattering)
Molecular weight: 48000 Da (SDS-PAGE)
pH optimum: 3.2
Storage: deglycosylated DyP exhibits enzymatic activity and is stable for more than 26 d either in MES buffer at pH 6.0 or in 45% (v/v) methanol
Crystal structure: deglycosylated DyP is crystallized by the sitting drop vapor diffusion method, using 25.3% (w/v) PEG 8000 at 5.5 K (pH 6.2)
Cloning: expressed in Aspergillus oryzae
Names used: dye-decolorizing peroxidase; DyP

Kim, S.J.; Shoda, M. Purification and characterization of a novel peroxidase from Geotrichum candidum dec 1 involved in decolorization of dyes (1999), Appl. Environ. Microbiol., 65, 1029-1035.
Organisms: Geotrichum candidum
Protein: strain Dec 1
Substrates and products: 1,4-diamino-2-sodium anthraquinone sulfonate + H2O2 + H+ -> ?; 1-amino-4-(3-amino-4-sodium-sulfonoanilino)-2-sodium anthraquinone sulfonate + H2O2 + H+ -> ?; 1-amino-4-methylamino-2-sodium anthraquinone sulfonate + H2O2 + H+ -> ?; 2,6-dimethoxyphenol + H2O2 + H+ -> ?; guaiacol + H2O2 + H+ -> ?; higher decolorizing activity is observed for anthraquinone dyes than for azo dyes. DyP does not oxidize veratryl alcohol; Reactive Black 5 + H2O2 + H+ -> oxidized Reactive Black 5 + H2O; Reactive Blue 114 + H2O2 + H+ -> oxidized Reactive Blue 114 + H2O; Reactive Blue 182 + H2O2 + H+ -> oxidized Reactive Blue 182 + H2O; Reactive Blue 19 + H2O2 + H+ -> oxidized Reactive Blue 19 + H2O; Reactive Blue 5 + H2O2 + H+ -> oxidized Reactive Blue 5 + H2O; Reactive Red 33 + H2O2 + H+ -> oxidized Reactive Red 33 + H2O; Reactive Yellow 2 + H2O2 + H+ -> oxidized Reactive Yellow 2 + H2O
Cofactors: heme
Metals and ions: no enhancement of the DyP activity by the addition of Mn2+ is observed
Inhibitors (-): H2O2 (DyP activity for Reactive Blue 5 is inhibited when the H2O2 concentration exceeds 0.2 mM at a fixed DyP concentration of 0.6 nM. At 2.8 nM of DyP, its activity for 1,4-diamino-2-sodium anthraquinone sulfonate decreases sharply when the H2O2 concentration exceeds 0.1 mM)
KM: 0.026 mM for H2O2 (using Reactive Blue 5 as cosubstrate, at pH 3.2 and 30°C); 0.036 mM for H2O2 (using 1-amino-4-methylamino-2-sodium anthraquinone sulfonate as cosubstrate, at pH 3.2 and 30°C); 0.054 mM for Reactive Blue 5 (at pH 3.2 and 30°C); 0.084 mM for 1-amino-4-methylamino-2-sodium anthraquinone sulfonate (at pH 3.2 and 30°C)
kcat: 260 s-1 for Reactive Blue 5 (at pH 3.2 and 30°C); 260 s-1 for H2O2 (at pH 3.2 and 30°C); 270 s-1 for H2O2 (using AQ2 as cosubstrate, at pH 3.2 and 30°C); 270 s-1 for 1-amino-4-methylamino-2-sodium anthraquinone sulfonate (at pH 3.2 and 30°C)
kcat/KM: 3200 mM-1 s-1 for 1-amino-4-methylamino-2-sodium anthraquinone sulfonate (at pH 3.2 and 30°C); 4800 mM-1 s-1 for Reactive Blue 5 (at pH 3.2 and 30°C); 7600 mM-1 s-1 for H2O2 (using AQ2 as cosubstrate, at pH 3.2 and 30°C); 10000 mM-1 s-1 for H2O2 (using Reactive Blue 5 as cosubstrate, at pH 3.2 and 30°C)
Specific activity: 0.28 µmol/min/mg (crude enzyme, in 25 mM citrate buffer (pH 3.2), at 30°C); 57 µmol/min/mg (after 210fold purification, in 25 mM citrate buffer (pH 3.2), at 30°C)
Post-translational modification: glycoprotein (DyP is glycosylated with N-acetylglucosamine and mannose (17% (w/w)))
Subunits: monomer (1 * 55000, gel filtration)
Molecular weight: 55000 Da (1 * 55000, gel filtration); 60000 Da (SDS-PAGE)
pH optimum: 3 (using 1-amino-4-methylamino-2-sodium anthraquinone sulfonate as substrate); 3.2 (using Reactive Blue 5, Reactive Blue 19, 1-amino-4-(3-amino-4-sodium-sulfonoanilino)-2-sodium anthraquinone sulfonate, 1,4-diamino-2-sodium anthraquinone sulfonate, Reactive Black 5, Reactive Red 33, or Reactive Yellow 2 as substrate); 4 (using Reactive Blue 182 or Reactive Blue 114 as substrate)
Temperature optimum: 30 °C
Temperature range: 15-35 °C
pI: 3.8 (isoelectric focusing)
Thermal stability: 30-60 °C (DyP activity is restored at 30°C after treatment at 40 and 50°C for 11 h, DyP activity is stable after incubation at 50°C for 11 h. When DyP is incubated at 30 and 40°C for 14 days, the inactivation rates are 37 and 59%, respectively. When DyP is heated at 60°C for 3 h, 35% of the initial activity is lost)
Purification: Super Q 650M column chromatography and butyl Toyopearl column chromatography
Names used: DyP

Sugano, Y.; Nakano, R.; Sasaki, K.; Shoda, M. Efficient heterologous expression in Aspergillus oryzae of a unique dye-decolorizing peroxidase, DyP, of Geotrichum candidum Dec 1 (2000), Appl. Environ. Microbiol., 66, 1754-1758.
Organisms: Geotrichum candidum
Protein: strain Dec 1
Substrates and products: 2,6-dimethoxyphenol + H2O2 + H+ -> ?; guaiacol + H2O2 + H+ -> ?; veratryl alcohol, Reactive Red 123, Reactive Orange 13, and Reactive Yellow 2 are not decolorized by the recombinant enzyme; Reactive Black 5 + H2O2 + H+ -> oxidized Reactive Black 5 + H2O (weak decolorization, 0.5% activity of the native wild type enzyme compared to Reactive Blue 5); Reactive Blue 19 + H2O2 + H+ -> oxidized Reactive Blue 19 + H2O (92% activity of the native wild type enzyme compared to Reactive Blue 5); Reactive Blue 5 + H2O2 + H+ -> oxidized Reactive Blue 5 + H2O (100% activity); Reactive Red 120 + H2O2 + H+ -> oxidized Reactive Violet 23 + H2O (slight decolorization); Reactive Red 33 + H2O2 + H+ -> oxidized Reactive Red 33 + H2O (weak decolorization, 2% activity of the native wild type enzyme compared to Reactive Blue 5); Reactive Violet 23 + H2O2 + H+ -> oxidized Reactive Violet 23 + H2O (weak decolorization); Reactive Yellow 2 + H2O2 + H+ -> oxidized Reactive Yellow 2 + H2O (2.6% activity of the native wild type enzyme compared to Reactive Blue 5)
Cofactors: heme (DyP is a heme-containing peroxidase)
Metals and ions: the oxidation of 2,6-dimethoxyphenol and guaiacol by rDyP occurs without the addition of Mn2+, and no enhancement of activity by the addition of Mn21 is observed
Specific activity: 22.4 µmol/min/mg (culture supernatant, at 30°C, pH not specified in the publication); 331 µmol/min/mg (after 14.8fold purification, at 30°C, pH not specified in the publication)
Source tissue: culture condition:dextrose-grown cell
Molecular weight: 58000 Da (recombinant enzyme, SDS-PAGE); 60000 Da (native enzyme, SDS-PAGE)
pH optimum: 3-3.2 (recombinant enzyme); 3.2 (native enzyme)
Thermal stability: 30-70 °C (after 2 h heat treatment, the native enzyme shows 97% residual activity at 40°C, 93% residual activity at 50°C, and 79% residual activity at 60°C when measured at 30°C for 1 min. After heating at 30, 40, and 50°C for 120 min, recombinant DyP retains more than 90% of its activity when measured at 30°C for 1 min, but the enzyme gradually becomes inactive after treatment at 60°C (12% residual activity) and is rapidly inactivated at 70°C)
Cloning: expressed in Aspergillus oryzae strain M-2-3, no exogenous heme is necessary for the expression of DyP
Purification: quaternary aminoethyl-Toyopearl column chromatography and Mono-Q column chromatography
Names used: DyP

Sugano, Y.; Matsushima, Y.; Shoda, M. Complete decolorization of the anthraquinone dye Reactive blue 5 by the concerted action of two peroxidases from Thanatephorus cucumeris Dec 1 (2006), Appl. Microbiol. Biotechnol., 73, 862-871.
Organisms: Thanatephorus cucumeris
Protein: strain Dec 1
Substrates and products: guaiacol + H2O2 + H+ -> oxidized guaiacol + H2O; Reactive Red 187 and veratryl alcohol are no substrates of DyP; Reactive Black 5 + H2O2 + H+ -> oxidized Reactive Black 5 + H2O (recombinant DyP shows relatively low activity against azo dyes like Reactive Black 5); Reactive Blue 114 + H2O2 + H+ -> oxidized Reactive Blue 114 + H2O; Reactive Blue 19 + H2O2 + H+ -> oxidized Reactive Blue 19 + H2O; Reactive Blue 5 + H2O2 + H+ -> oxidized Reactive Blue 5 + H2O (DyP decolorizes Reactive Blue 5 to 91% to light red-brown compounds); Reactive Red 33 + H2O2 + H+ -> oxidized Reactive Red 33 + H2O (recombinant DyP shows relatively low activity against azo dyes like Reactive Red 33)
Specific activity: 1.8 µmol/min/mg (DyP, using Reactive Black 5 as substrate, in 0.1 M sodium tartrate buffer (pH 3.0), at 30°C); 4.2 µmol/min/mg (DyP, using Reactive Red 33 as substrate, in 0.1 M sodium tartrate buffer (pH 3.0), at 30°C); 7.5 µmol/min/mg (DyP, using Reactive Blue 114 as substrate, in 0.1 M sodium tartrate buffer (pH 3.0), at 30°C); 34 µmol/min/mg (DyP, using guaiacol as substrate, in 0.1 M sodium tartrate buffer (pH 3.0), at 30°C); 270 µmol/min/mg (DyP, using Reactive Blue 19 as substrate, in 0.1 M sodium tartrate buffer (pH 3.0), at 30°C); 340 µmol/min/mg (DyP, using Reactive Blue 5 as substrate, in 0.1 M sodium tartrate buffer (pH 3.0), at 30°C)
Names used: dye-decolorizing peroxidase; DyP

Shakeri, M.; Shoda, M. Change in turnover capacity of crude recombinant dye-decolorizing peroxidase (rDyP) in batch and fed-batch decolorization of Remazol Brilliant Blue R (2007), Appl. Microbiol. Biotechnol., 76, 919-926.
Organisms: Thanatephorus cucumeris
Protein: strain Dec 1, formerly Geotrichum candidum Dec 1
Substrates and products: Reactive Blue 5 + H2O2 + H+ -> oxidized Reactive Blue 5 + H2O; Remazol Brilliant Blue R + H2O2 -> oxidized Remazol Brilliant Blue R + H2O
Inhibitors (-): H2O2 (DyP is inactivated by excess H2O2)
Stability: recombinant DyP is partially inactivated during successive batches even by continuous fed-batch supply of H2O2, initial recombinant DyP activity is inactivated by 15% over the first 10 min during dye decolorization and remains stable thereafter at 85% of the initial activity from 10 to 40 min
Cloning: expressed in Aspergillus oryzae strain RD005
Application: nonpurified crude recombinant DyP can be a useful candidate for development as a practical biocatalyst in colored wastewater treatment
Names used: DyP

Liers, C.; Bobeth, C.; Pecyna, M.; Ullrich, R.; Hofrichter, M. DyP-like peroxidases of the jelly fungus Auricularia auricula-judae oxidize nonphenolic lignin model compounds and high-redox potential dyes (2010), Appl. Microbiol. Biotechnol., 85, 1869-1879.
Organisms: Auricularia auricula-judae
Protein: strain 11326
Substrates and products: 2,2'-azino-bis(3-ethylbenzothiazoline-6-sulfonic acid) + H2O2 + H+ -> ?; 2,6-dimethoxyphenol + H2O2 + H+ -> ?; adlerol + H2O2 + H+ -> ? (i.e 1-(3,4-dimethoxyphenyl)-1-oxo-2-(2-methoxyphenoxy)-1,3-dihydroxy-propane, maximum oxidation activity at pH 2.5); Mn2+ is not oxidized; Reactive Black 5 + H2O2 + H+ -> oxidized Reactive Black 5 + H2O; Reactive Blue 5 + H2O2 + H+ -> oxidized Reactive Blue 5 + H2O; veratryl alcohol + H2O2 + H+ -> veratraldehyde + H2O (maximum oxidation activity at pH 1.4)
Cofactors: heme (heme-containing enzyme)
Metals and ions: the enzyme shows manganese-independent peroxidase activity
KM: 0.005 mM for Reactive Black 5 (manganese-independent peroxidase I, at pH 3.0 in sodium tartrate buffer (50 mM), at 20°C); 0.005 mM for H2O2 (manganese-independent peroxidase II, using 2,2'-azino-bis(3-ethylthiazoline)-6-sulfonate as cosubstrate, at pH 4.5 in sodium tartrate buffer (50 mM), at 20°C); 0.007 mM for Reactive Black 5 (manganese-independent peroxidase II, at pH 3.0 in sodium tartrate buffer (50 mM), at 20°C); 0.01 mM for H2O2 (manganese-independent peroxidase I, using 2,2'-azino-bis(3-ethylthiazoline)-6-sulfonate as cosubstrate, at pH 4.5 in sodium tartrate buffer (50 mM), at 20°C); 0.015 mM for Reactive Blue 5 (manganese-independent peroxidase II, at pH 3.0 in sodium tartrate buffer (50 mM), at 20°C); 0.02 mM for 2,2'-azino-bis(3-ethylbenzothiazoline-6-sulfonic acid) (manganese-independent peroxidase I, at pH 4.5 in sodium tartrate buffer (50 mM), at 20°C); 0.02 mM for 2,2'-azino-bis(3-ethylbenzothiazoline-6-sulfonic acid) (manganese-independent peroxidase II, at pH 4.5 in sodium tartrate buffer (50 mM), at 20°C); 0.023 mM for Reactive Blue 5 (manganese-independent peroxidase I, at pH 3.0 in sodium tartrate buffer (50 mM), at 20°C); 0.023 mM for 2,6-dimethoxyphenol (manganese-independent peroxidase II, at pH 4.5 in sodium tartrate buffer (50 mM), at 20°C); 0.027 mM for 2,6-dimethoxyphenol (manganese-independent peroxidase I, at pH 4.5 in sodium tartrate buffer (50 mM), at 20°C); 1.779 mM for veratryl alcohol (manganese-independent peroxidase I, at pH 2.5 in sodium tartrate buffer (50 mM), at 20°C); 2.89 mM for veratryl alcohol (manganese-independent peroxidase II, at pH 2.5 in sodium tartrate buffer (50 mM), at 20°C)
kcat: 0.62 s-1 for veratryl alcohol (manganese-independent peroxidase II, at pH 2.5 in sodium tartrate buffer (50 mM), at 20°C); 0.86 s-1 for veratryl alcohol (manganese-independent peroxidase I, at pH 2.5 in sodium tartrate buffer (50 mM), at 20°C); 3 s-1 for Reactive Black 5 (manganese-independent peroxidase I, at pH 3.0 in sodium tartrate buffer (50 mM), at 20°C); 3 s-1 for Reactive Black 5 (manganese-independent peroxidase II, at pH 3.0 in sodium tartrate buffer (50 mM), at 20°C); 89 s-1 for 2,6-dimethoxyphenol (manganese-independent peroxidase II, at pH 4.5 in sodium tartrate buffer (50 mM), at 20°C); 90 s-1 for 2,6-dimethoxyphenol (manganese-independent peroxidase I, at pH 4.5 in sodium tartrate buffer (50 mM), at 20°C); 114 s-1 for Reactive Blue 5 (manganese-independent peroxidase I, at pH 3.0 in sodium tartrate buffer (50 mM), at 20°C); 238 s-1 for H2O2 (manganese-independent peroxidase II, using 2,2'-azino-bis(3-ethylthiazoline)-6-sulfonate as cosubstrate, at pH 4.5 in sodium tartrate buffer (50 mM), at 20°C); 256 s-1 for Reactive Blue 5 (manganese-independent peroxidase II, at pH 3.0 in sodium tartrate buffer (50 mM), at 20°C); 268 s-1 for H2O2 (manganese-independent peroxidase I, using 2,2'-azino-bis(3-ethylthiazoline)-6-sulfonate as cosubstrate, at pH 4.5 in sodium tartrate buffer (50 mM), at 20°C); 322 s-1 for 2,2'-azino-bis(3-ethylbenzothiazoline-6-sulfonic acid) (manganese-independent peroxidase II, at pH 4.5 in sodium tartrate buffer (50 mM), at 20°C); 368 s-1 for 2,2'-azino-bis(3-ethylbenzothiazoline-6-sulfonic acid) (manganese-independent peroxidase I, at pH 4.5 in sodium tartrate buffer (50 mM), at 20°C)
kcat/KM: 0.22 mM-1 s-1 for veratryl alcohol (manganese-independent peroxidase II, at pH 2.5 in sodium tartrate buffer (50 mM), at 20°C); 0.48 mM-1 s-1 for veratryl alcohol (manganese-independent peroxidase I, at pH 2.5 in sodium tartrate buffer (50 mM), at 20°C); 410 mM-1 s-1 for Reactive Black 5 (manganese-independent peroxidase II, at pH 3.0 in sodium tartrate buffer (50 mM), at 20°C); 570 mM-1 s-1 for Reactive Black 5 (manganese-independent peroxidase I, at pH 3.0 in sodium tartrate buffer (50 mM), at 20°C); 3300 mM-1 s-1 for 2,6-dimethoxyphenol (manganese-independent peroxidase I, at pH 4.5 in sodium tartrate buffer (50 mM), at 20°C); 3900 mM-1 s-1 for 2,6-dimethoxyphenol (manganese-independent peroxidase II, at pH 4.5 in sodium tartrate buffer (50 mM), at 20°C); 5000 mM-1 s-1 for Reactive Blue 5 (manganese-independent peroxidase I, at pH 3.0 in sodium tartrate buffer (50 mM), at 20°C); 17000 mM-1 s-1 for Reactive Blue 5 (manganese-independent peroxidase II, at pH 3.0 in sodium tartrate buffer (50 mM), at 20°C); 27000 mM-1 s-1 for H2O2 (manganese-independent peroxidase I, using 2,2'-azino-bis(3-ethylthiazoline)-6-sulfonate as cosubstrate, at pH 4.5 in sodium tartrate buffer (50 mM), at 20°C); 48000 mM-1 s-1 for H2O2 (manganese-independent peroxidase II, using 2,2'-azino-bis(3-ethylthiazoline)-6-sulfonate as cosubstrate, at pH 4.5 in sodium tartrate buffer (50 mM), at 20°C)
Specific activity: 28.4 µmol/min/mg (culture liquid, at pH 3.0 and 20°C); 347.8 µmol/min/mg (manganese-independent peroxidase II after 12.2fold purification, at pH 3.0 and 20°C); 469 µmol/min/mg (manganese-independent peroxidase I after 16.5fold purification, at pH 3.0 and 20°C)
Subunits: monomer (1 * 40000, manganese-independent peroxidase II, SDS-PAGE); monomer (1 * 51000, manganese-independent peroxidase I, SDS-PAGE)
Molecular weight: 40000 Da (manganese-independent peroxidase II, SDS-PAGE); 51000 Da (manganese-independent peroxidase I, SDS-PAGE)
pH optimum: 1.4 (maximum activity at pH 1.4 using veratryl alcohol as substrate)
pI: 4.1 (manganese-independent peroxidase II, isoelectric focusing); 4.3 (manganese-independent peroxidase I, isoelectric focusing)
pH stability: 2.5 (at pH 2.5, manganese-independent peroxidase I is quite stable and does not lose any activity within 4 h, while manganese-independent peroxidase II loses about 40% of its activity within the same time)
Storage: 20°C, manganese-independent peroxidase I in 50 mM sodium tartrate buffer pH 2.5, 24 h, 20% loss of activity; 20°C, manganese-independent peroxidase II in 50 mM sodium tartrate buffer pH 2.5, 24 h, 75% loss of activity
Purification: Q Sepharose column chromatography, Mono Q column chromatography, Mono S column chromatography, and Mono P column chromatography
Names used: manganese-independent peroxidase I; manganese-independent peroxidase II

van Bloois, E.; Torres Pazmino, D.E.; Winter, R.T.; Fraaije, M.W. A robust and extracellular heme-containing peroxidase from Thermobifida fusca as prototype of a bacterial peroxidase superfamily (2010), Appl. Microbiol. Biotechnol., 86, 1419-1430.
Organisms: Thermobifida fusca YX
Protein: Tfu_3078 (Q47KB1)
Substrates and products: 2,6-dimethoxyphenol + H2O2 + H+ -> ? (4.0% activity compared to Reactive Blue 19); 3,3'-diaminobenzidine + H2O2 + H+ -> ? (weak activity); guaiacol + H2O2 + H+ -> ? (0.7% activity compared to Reactive Blue 19); the enzyme does not function as a catalase-peroxidase; o-phenylenediamine + H2O2 + H+ -> ? (0.7%activity compared to Reactive Blue 19); Reactive Black 5 + H2O2 + H+ -> oxidized Reactive Black 5 + H2O (poor decolorization, 1.4% activity compared to Reactive Blue 19); Reactive Blue 19 + H2O2 + H+ -> oxidized Reactive Blue 19 + H2O (100% activity); Reactive Blue 4 + H2O2 + H+ -> oxidized Reactive Blue 4 + H2O (29.5% activity compared to Reactive Blue 19); veratryl alcohol + H2O2 + H+ -> veratraldehyde + H2O (0.2% activity compared to Reactive Blue 19)
Cofactors: heme (the enzyme contains noncovalently bound heme as cofactor)
KM: 0.027 mM for H2O2 (in 25 mM citrate buffer (pH 3.5), at 25°C); 0.029 mM for Reactive Blue 19 (in 25 mM citrate buffer (pH 3.5), at 25°C)
kcat: 9 s-1 for H2O2 (in 25 mM citrate buffer (pH 3.5), at 25°C); 10 s-1 for Reactive Blue 19 (in 25 mM citrate buffer (pH 3.5), at 25°C)
kcat/KM: 333 mM-1 s-1 for H2O2 (in 25 mM citrate buffer (pH 3.5), at 25°C); 345 mM-1 s-1 for Reactive Blue 19 (in 25 mM citrate buffer (pH 3.5), at 25°C)
Localisation: cytoplasm; periplasm (Thermobifida fusca DyP requires the Tat system for periplasmic export)
Variants: D242A (the mutant shows 0.7% of the Reactive Blue 19-decolorizing activity of the wild type protein); H338A (the mutant lacks the heme cofactor and shows 3% of the Reactive Blue 19-decolorizing activity of the wild type protein)
Subunits: monomer (1 * 46000, molecular mass of the unprocessed precursor calculated from amino acid sequence)
Molecular weight: 45000 Da (gel filtration); 46000 Da (1 * 46000, molecular mass of the unprocessed precursor calculated from amino acid sequence)
pH optimum: 3.5 (for Reactive Blue 19-decolorizing activity in 25 mM citrate buffer)
pH range: 3-4
Temperature optimum: 25 °C (for Reactive Blue 19-decolorizing activity in 25 mM citrate buffer pH 3.5)
Thermal stability: 30-60 °C (after incubation for 2 h at 60°C the enzyme loses 50% of its original activity, while at 30°C and 40°C DyP retains its activity after this period. Upon incubation at 60°C, an almost 2fold increase in activity is observed within 10 min)
Cloning: expressed in Escherichia coli strain MC1061
Purification: Ni2+-NTA agarose column chromatography
Names used: dye-decolorizing peroxidase; DyP

Ogola, H.J.; Hashimoto, N.; Miyabe, S.; Ashida, H.; Ishikawa, T.; Shibata, H.; Sawa, Y. Enhancement of hydrogen peroxide stability of a novel Anabaena sp. DyP-type peroxidase by site-directed mutagenesis of methionine residues (2010), Appl. Microbiol. Biotechnol., 87, 1727-1736.
Organisms: Anabaena sp.
Protein: strain PCC7120
Substrates and products: Reactive Blue 5 + H2O2 + H+ -> oxidized Reactive Blue 5 + H2O
Cofactors: heme
Variants: M401F (heme cavity mutant with significantly increased H2O2 stability of 8.2fold, the mutant retains 16% activity at 100 mM H2O2); M401I (heme cavity mutant with significantly increased H2O2 stability of 3.7fold); M401L (heme cavity mutant with significantly increased H2O2 stability of 2.4fold); M451I (heme cavity mutant with significantly increased H2O2 stability of 5.2fold, the mutant retains 5% activity at 100 mM H2O2)
Application: the increased stability of Anabaena sp. DyP variants coupled with the broad substrate specificity can be potentially useful for the further practical application of these enzymes especially in bioremediation of wastewater contaminated with recalcitrant anthraquinone dyes
Names used: dye-decolorizing peroxidase; DyP

Hofrichter, M.; Ullrich, R.; Pecyna, M.J.; Liers, C.; Lundell, T. New and classic families of secreted fungal heme peroxidases (2010), Appl. Microbiol. Biotechnol., 87, 871-897.
Organisms: Anabaena sp., Auricularia auricula-judae, Bacillus subtilis, Bacteroides thetaiotaomicron, Escherichia coli, Mycetinis scorodonius, Shewanella oneidensis, Termitomyces albuminosus, Thermobifida fusca, Thanatephorus cucumeris
Protein: strain Dec1, formerly Geotrichum candidum strain Dec 1 [Thanatephorus cucumeris]
Substrates and products: 2,2'-azino-bis(3-ethylbenzothiazoline-6-sulfonic acid) + H2O2 -> ? [Bacillus subtilis, Escherichia coli, Anabaena sp., Thermobifida fusca, Bacteroides thetaiotaomicron, Thanatephorus cucumeris, Shewanella oneidensis, Auricularia auricula-judae, Termitomyces albuminosus, Mycetinis scorodonius]; 2,6-dimethoxyphenol + H2O2 -> ? [Bacillus subtilis, Escherichia coli, Anabaena sp., Thermobifida fusca, Bacteroides thetaiotaomicron, Thanatephorus cucumeris, Shewanella oneidensis, Auricularia auricula-judae, Termitomyces albuminosus, Mycetinis scorodonius]; adlerol + H2O2 -> ? [Bacillus subtilis, Escherichia coli, Anabaena sp., Thermobifida fusca, Bacteroides thetaiotaomicron, Thanatephorus cucumeris, Shewanella oneidensis, Auricularia auricula-judae, Termitomyces albuminosus, Mycetinis scorodonius]; beta,beta-carotene + H2O2 + H+ -> beta-ionone + beta-apo-10'-carotenal + H2O [Bacillus subtilis, Escherichia coli, Anabaena sp., Thermobifida fusca, Bacteroides thetaiotaomicron, Thanatephorus cucumeris, Shewanella oneidensis, Auricularia auricula-judae, Termitomyces albuminosus, Mycetinis scorodonius]; Reactive Blue 5 + H2O2 + H+ -> ? + phthalic acid + H2O [Bacillus subtilis, Escherichia coli, Anabaena sp., Thermobifida fusca, Bacteroides thetaiotaomicron, Thanatephorus cucumeris, Shewanella oneidensis, Auricularia auricula-judae, Termitomyces albuminosus, Mycetinis scorodonius]; veratryl alcohol + H2O2 + H+ -> veratraldehyde + H2O (oxidation occurs only at acidic pHs) [Auricularia auricula-judae]
Cofactors: heme [Bacillus subtilis, Escherichia coli, Anabaena sp., Thermobifida fusca, Bacteroides thetaiotaomicron, Thanatephorus cucumeris, Shewanella oneidensis, Auricularia auricula-judae, Termitomyces albuminosus, Mycetinis scorodonius]
Post-translational modification: glycoprotein [Bacillus subtilis, Escherichia coli, Anabaena sp., Thermobifida fusca, Bacteroides thetaiotaomicron, Thanatephorus cucumeris, Shewanella oneidensis, Auricularia auricula-judae, Termitomyces albuminosus, Mycetinis scorodonius]
Molecular weight: 60000 Da [Auricularia auricula-judae]
pH optimum: 1.4 (for oxidation of veratryl alcohol) [Auricularia auricula-judae]
pI: 3.8 [Auricularia auricula-judae]
pH stability: 2.5 (the enzyme does not lose any activity during 4 h of incubation at pH 2.5) [Auricularia auricula-judae]
Cloning: expressed in Aspergillus oryzae and in Escherichia coli [Thanatephorus cucumeris]
Application: DyP-type peroxidases are interesting for applications in the waste treatment sector [Bacillus subtilis, Escherichia coli, Anabaena sp., Thermobifida fusca, Bacteroides thetaiotaomicron, Thanatephorus cucumeris, Shewanella oneidensis, Auricularia auricula-judae, Termitomyces albuminosus, Mycetinis scorodonius]
Names used: dye-decolorizing peroxidase [Bacillus subtilis, Escherichia coli, Anabaena sp., Thermobifida fusca, Bacteroides thetaiotaomicron, Thanatephorus cucumeris, Shewanella oneidensis, Auricularia auricula-judae, Termitomyces albuminosus, Mycetinis scorodonius]; DyP [Bacillus subtilis, Escherichia coli, Anabaena sp., Thermobifida fusca, Bacteroides thetaiotaomicron, Thanatephorus cucumeris, Shewanella oneidensis, Auricularia auricula-judae, Termitomyces albuminosus, Mycetinis scorodonius]; DyP-type peroxidase [Bacillus subtilis, Escherichia coli, Anabaena sp., Thermobifida fusca, Bacteroides thetaiotaomicron, Thanatephorus cucumeris, Shewanella oneidensis, Auricularia auricula-judae, Termitomyces albuminosus, Mycetinis scorodonius]; DyP1 (isozyme) [Anabaena sp., Thanatephorus cucumeris]; DyP2 (isozyme) [Anabaena sp., Thanatephorus cucumeris]; tyrA [Shewanella oneidensis]; YcdB [Escherichia coli]; YwbN [Bacillus subtilis]